UGT2B28 (Homo sapiens): relations recorded in Comparative Toxicogenomics Database
This database curates links between chemicals and genes. Its gene-to-gene pairs are inferred by rule, often only because both genes are linked to the same chemical, so the cited papers may not show a direct effect.

UGT2B28 has its expression controlled by NOG [PMID 27188386].
UGT2B28 is affected by 4-terpineol [PMID 31393563]; CGP 52608 [PMID 28238834]; aflatoxin B1 [PMID 21641981, 27153756]; alpha-terpineol [PMID 31393563]; carbamazepine [PMID 17112801]; dorsomorphin [PMID 27188386]; flutamide [PMID 31393563]; isotretinoin [PMID 20436886]; linalool [PMID 31393563]; linalyl acetate [PMID 31393563]; methylmercury chloride [PMID 23179753]; panobinostat [PMID 27188386]; phenobarbital [PMID 19084549]; tea tree oil [PMID 31393563]; testosterone [PMID 31393563]; trichostatin A [PMID 24935251]; urethane [PMID 28818685]; valproic acid [PMID 23179753, 26272509, 27188386, 29154799]; vorinostat [PMID 26272509, 27188386].
UGT2B28 is in a complex with RORA.